Organism: Haemophilus ducreyi (strain 35000HP / ATCC 700724)

Sub-pathway: CTP from cytidine
Step 1 of 3: Uridine kinase, gene udk (HD_1660), UniProt Q7VL27, EC 2.7.1.48
  uridine + ATP = UMP + ADP + H(+) [RHEA:16825]
  cytidine + ATP = CMP + ADP + H(+) [RHEA:24674]
  Location: Cytoplasm
  Evidence for the pathway: by sequence model

Pathway: CTP biosynthesis via salvage pathway (pyrimidine metabolism) in Haemophilus ducreyi (strain 35000HP / ATCC 700724).
